Genome-scale metabolic model of Staphylococcus epidermidis ATCC 12228 (BioModels MODEL2012220002): sep01220
Organism: Staphylococcus epidermidis ATCC 12228
4 reactions and 3 genes.

1. 2hh24dd hydratase (2HH24DDH1)
   H2O + 2-Hydroxyhepta-2-4-dienedioate -> 2,4-Dihydroxyhept-2-enedioate  (cytosol)
   Genes: NP_765911.1

2. Alcohol dehydrogenase (ethanol) (ALCD2x), EC 1.1.1.1, 1.1.1.71
   Ethanol + NAD+ <-> Acetaldehyde + H+ + NADH  (cytosol)
   Genes: NP_763930.1

3. Acetaldehyde dehydrogenase (acetylating) (ACALD), EC 1.2.1.10
   Acetaldehyde + CoA + NAD+ <-> Acetyl-CoA + H+ + NADH  (cytosol)
   Genes: NP_764061.1

4. 2-oxopent-4-enoate hydratase (OP4ENH), EC 4.2.1.80
   H2O + 2-Oxopent-4-enoate -> 4-Hydroxy-2-oxopentanoate  (cytosol)
   Genes: NP_765911.1

Genes: NP_765911.1, NP_764061.1, NP_763930.1